MetaCyc pathway: D-malate degradation

1 reaction in ModelSEED biochemistry, ordered through shared intermediates.

1. rxn00160 | (R)-Malate:NAD+ oxidoreductase (decarboxylating) | NAD + D-Malate <=> NADH + CO2 + Pyruvate | EC 1.1.1.83

Classes: Carboxylate Degradation; Degradation/Utilization/Assimilation